Reaction: H2O + Ac-Val-Glu-Ile-Asp-7-Amino-4-trifluoromethylcoumarin <-> 7-Amino-4-trifluoro-methylcoumarin + Ac-Val-Glu-Ile-Asp (SABIO-RK)

Homo sapiens: caspase-6 (EC 3.4.22.59), CASP6 (P55212). Source: A quantitative method for the specific assessment of caspase-6 activity in cell culture (PMID 22140457).
  - Ac-Val-Glu-Ile-Asp-7-Amino-4-trifluoromethylcoumarin + H2O => Ac-Val-Glu-Ile-Asp + 7-Amino-4-trifluoro-methylcoumarin; pH 7.4, 37 °C; Km(Ac-Val-Glu-Ile-Asp-7-Amino-4-trifluoromethylcoumarin) 3.09e-05 ± 2.2e-06 M, kcat/Km(Ac-Val-Glu-Ile-Asp-7-Amino-4-trifluoromethylcoumarin) 1.392e+05 M^-1 s^-1, kcat 4.3 ± 0.12 s^-1, concentration(unknown compound) 1e-08 M, concentration(Ac-Val-Glu-Ile-Asp-7-Amino-4-trifluoromethylcoumarin) 1e-06 to 0.00015 M
  - Ac-Val-Glu-Ile-Asp-7-Amino-4-trifluoromethylcoumarin + H2O => 7-Amino-4-trifluoro-methylcoumarin + Ac-Val-Glu-Ile-Asp; inhibited by Ac-Val-Glu-Ile-Asp-CHO